Relations of Homo sapiens NIPAL3 in Comparative Toxicogenomics Database, through Pathway Commons
This database curates links between chemicals and genes. Its gene-to-gene pairs are inferred by rule, often only because both genes are linked to the same chemical, so the cited papers may not show a direct effect.

NIPAL3 has its state changed by AQP7 [PMID 11972053, 32406909]; AQP9 [PMID 11972053, 19341753, 32406909]; AS3MT [PMID 28537708, 32406909]; CTSL [PMID 23968587, 32406909]; GSTO1 [PMID 16930657, 32406909]; PNP [PMID 12928150, 19248796, 32406909]; SLCO1B1 [PMID 16479312, 32406909].
NIPAL3 is affected by 2-palmitoylglycerol [PMID 37199045]; 4,4'-sulfonyldiphenol [PMID 31601247]; Arsenic Trioxide [PMID 26705709]; N(alpha)-methyl-L-tryptophan [PMID 31054353]; Resveratrol [PMID 23557933]; aflatoxin B1 [PMID 27153756]; aristolochic acid A [PMID 33212167]; arsenite(3-) [PMID 32406909]; avobenzone [PMID 31016361]; benzo[a]pyrene [PMID 26238291, 27901495]; bisphenol A [PMID 31601247]; butanal [PMID 26079696]; cisplatin [PMID 27392435]; cyclosporin A [PMID 20106945]; entinostat [PMID 27188386]; ethyl methanesulfonate [PMID 23649840]; fulvestrant [PMID 31601247]; hydroquinone [PMID 31256213]; lead(0) [PMID 28903495]; methyl methanesulfonate [PMID 23649840]; ozone [PMID 35430440]; silicon dioxide [PMID 25895662]; sodium arsenite [PMID 28589171]; sunitinib [PMID 31533062]; thimerosal [PMID 27188386].
NIPAL3 is affected by urethane [PMID 28818685]; valproic acid [PMID 23179753, 25979313, 27188386].
NIPAL3 is in a complex with G3BP1.